DLAT (Homo sapiens): relations recorded in Comparative Toxicogenomics Database
Pathway Commons computed the links between genes from records about chemicals. Many just mean that two genes share a chemical or a treatment in the cited papers.

DLAT has its expression controlled by FGF2 [PMID 37664457]; NOG [PMID 27188386].
DLAT has its state changed by AQP7 [PMID 11972053, 32406909]; AQP9 [PMID 11972053, 19341753, 32406909]; AS3MT [PMID 28537708, 32406909]; CTSL [PMID 23968587, 32406909]; GSTO1 [PMID 16930657, 32406909]; OGA; PNP [PMID 12928150, 19248796, 32406909]; SLCO1B1 [PMID 16479312, 32406909].
DLAT is affected by 2,4-dibromophenyl 2,4,6-tribromophenyl ether [PMID 31675489]; 2-methylcholine [PMID 21179406]; 2-palmitoylglycerol [PMID 37199045]; 4,4'-sulfonyldiphenol [PMID 31121516, 31601247, 34186270]; 5-aza-2'-deoxycytidine [PMID 23300844]; Bisphenol B [PMID 34186270]; Cuprizon [PMID 34122009]; N(alpha)-methyl-L-tryptophan [PMID 31054353]; all-trans-retinoic acid [PMID 33167477]; aristolochic acid A [PMID 33212167]; arsenite(3-) [PMID 32406909]; benzatropine [PMID 34122009]; benzo[a]pyrene [PMID 27901495]; bisphenol A [PMID 31675489, 34186270, 37567409]; bisphenol F [PMID 34186270]; cadmium atom [PMID 35301059]; cisplatin [PMID 23300844]; clozapine [PMID 34122009]; copper(II) sulfate [PMID 19549813]; coumestrol [PMID 19167446]; decabromodiphenyl ether [PMID 31675489]; deguelin [PMID 33512557]; dexamethasone [PMID 25047013]; dinophysistoxin 1 [PMID 28939011]; dorsomorphin [PMID 27188386].
DLAT is affected by doxorubicin [PMID 19915844, 26873546, 29803840]; enzyme inhibitor [PMID 23301498]; ethyl methanesulfonate [PMID 23649840]; formaldehyde [PMID 23649840]; hydralazine [PMID 17183730]; ivermectin [PMID 32959892]; methotrexate [PMID 17400583]; methyl methanesulfonate [PMID 23649840]; methylmercury chloride [PMID 23179753, 26272509, 27188386]; okadaic acid [PMID 28939011]; paracetamol [PMID 21420995, 25704631]; rotenone [PMID 33512557]; triclosan [PMID 30510588]; ursodeoxycholic acid [PMID 18422935]; valproic acid [PMID 17183730, 17292431, 25979313, 29154799].
DLAT is in a complex with G3BP1.